Reaction: 3-oxo-all-cis-6,9,12,15,18-tetracosapentaenoyl-CoA (MNXM1102110) + H(+) (MNXM1) + NADPH (MNXM738702) = 3(S)-hydroxy-tetracosa-9,12,15,18,21-all-cis-pentaenoyl-CoA (MNXM1104142) + NADP(+) (MNXM5)
Mass and charge balanced.

The same reaction in each source database:
- BiGG: Nicotinamide adenine dinucleotide phosphate + 3(S)-hydroxy-tetracosa-9,12,15,18,21-all-cis-pentaenoyl-CoA = H+ + Nicotinamide adenine dinucleotide phosphate - reduced + 3-oxo-all-cis-6,9,12,15,18-tetracosapentaenoyl-CoA

Names: RE3125

Source identifiers: BiGG RE3125C
MetaNetX MNXR103802
